1-Propanol
Homo sapiens, Comparative Toxicogenomics Database, MeSH D000433

1-Propanol affects the folding of protein:
- GH1 (PMID 11064379)

Interactions in context:
- 1-Propanol promotes the reaction [Acetylcholine promotes the reaction [[CHRNA2 protein binds to CHRNB4 protein] which results in increased transport of Barium]] (PMID 11821649)
- 1-Propanol promotes the reaction [Serotonin binds to and results in increased activity of [HTR3A protein binds to HTR3A protein]] (PMID 17360702)
- 1-Propanol promotes the reaction [Serotonin binds to and results in increased activity of [HTR3A protein binds to HTR3B protein]] (PMID 17360702)
